CRC risk associated with metabolic incorporation of non-human sialic acid N-glycolylneuraminic acid (Neu5Gc) from red meat
Mechanistic evidence for red meat and processed meat intake and cancer risk: A follow-up on the International Agency for Research on Cancer Evaluation of 2015. Robert J. Turesky. Chimia (Aarau). 2018 Oct 31;72(10):718-724. PMC6294997, F3

Potential CRC risk associated with metabolic incorporation of non-human sialic acid N-glycolylneuraminic acid (Neu5Gc) from red meat. (a) Neu5Gc is present in beef, pork, lamb, but humans cannot synthesize Neu5Gc. (b) Neu5Gc can be incorporated into human cells through the same pathway used for Neu5Ac recycling. (c) Endocytosed Neu5Gc is used as a substrate for the synthesis of sialylated glycans in the Golgi. Cell surface glycans containing Neu5Gc may be targeted by circulating anti-Neu5Gc antibodies and complement, leading to a human specific inflammation, termed xenosialitis.[] The figure was kindly provided by Dr. Kunio Kawanishi and adapted with permission from reference 50.
